An enzyme

Reaction:
an 11beta-hydroxysteroid + NADP+ = an 11-oxosteroid + NADPH + H+

Reactions in KEGG:
4-(N-Nitrosomethylamino)-1-(3-pyridyl)-1-butanone + NADPH + H+ <=> 4-(Methylnitrosamino)-1-(3-pyridyl)-1-butanol + NADP+ (R09420)
Cortisol + NADP+ <=> Cortisone + NADPH + H+ (R02836)
11beta-Hydroxysteroid + NADP+ <=> 11-Oxosteroid + NADPH + H+ (R03203)
Corticosterone + NADP+ <=> 11-Dehydrocorticosterone + NADPH + H+ (R03848)
11beta-Hydroxyandrost-4-ene-3,17-dione + NADP+ <=> Adrenosterone + NADPH + H+ (R04758)
Tetrahydrocorticosterone + NADP+ <=> 3alpha,21-Dihydroxy-5beta-pregnane-11,20-dione + NADPH + H+ (R04840)

Substrates:
11beta-hydroxysteroid; NADP+

Products:
11-oxosteroid; NADPH; H+

Pathways:
Steroid hormone biosynthesis (map00140)
Metabolism of xenobiotics by cytochrome P450 (map00980)
Metabolic pathways (map01100)

Name of this enzyme: 11beta-hydroxysteroid dehydrogenase
EC 1.1.1.146
Class: Oxidoreductases > Acting on the CH-OH group of donors > With NAD+ or NADP+ as acceptor
Systematic name: 11beta-hydroxysteroid:NADP+ 11-oxidoreductase
Also called: corticosteroid 11beta-dehydrogenase; beta-hydroxysteroid dehydrogenase; 11beta-hydroxy steroid dehydrogenase; corticosteroid 11-reductase; dehydrogenase, 11beta-hydroxy steroid

Orthologs:
11beta/17beta-hydroxysteroid dehydrogenase (HSD1, K22418): Arabidopsis HSD2, HSD3, HSD5, HSD4, HSD1, HSD7, HSD6
corticosteroid 11-beta-dehydrogenase isozyme 1 (HSD11B1, K15680): human HSD11B1, HSD11B1L

History:
EC 1.1.1.146 created 1972

References:
Agarwal AK et al. Cloning and expression of rat cDNA encoding corticosteroid 11 beta-dehydrogenase. J Biol Chem 264:18939-43 (1989) PMID:2808402
Bush IE et al. Metabolism of 11-oxygenated steroids. Metabolism in vitro by preparations of liver. Biochem J 107:239-58 (1968) PMID:4384445
Lakshmi V and Monder C. Purification and characterization of the corticosteroid 11 beta-dehydrogenase component of the rat liver 11 beta-hydroxysteroid dehydrogenase complex. Endocrinology 123:2390-8 (1988) PMID:3139396
Phillips DM et al. Corticosteroid 11 beta-dehydrogenase in rat testis. Endocrinology 125:209-16 (1989) PMID:2661206
